Hspa5 (MGI:MGI:95835)
GO-CAM causal activity model. Organism: Mus musculus.

Annotated activities:
- Hspa5 has misfolded protein binding [PMID 23444373]
- Hspa5 acts causally upstream of or within negative regulation of transforming growth factor beta receptor signaling pathway [PMID 17991893]
- Hspa5 acts causally upstream of or within response to endoplasmic reticulum stress [PMID 23444373]
- Hspa5 acts causally upstream of or within cellular response to interleukin-4 [PMID 9798653]
- Hspa5 acts causally upstream of or within ER overload response [PMID 11854325]
- Hspa5 has protein binding; input Anks4b [PMID 22589549]
- Hspa5 has protein binding; input Serpina12 [PMID 22837305]
- Hspa5 has protein binding; input Fkbp7 [PMID 14960307]
- Hspa5 has protein binding; input Dnajc1 [PMID 12065409]
- Hspa5 has protein binding; input Rabl2; occurs in testis [PMID 23055941]
- Hspa5 has protein binding; input Cripto [PMID 17991893]
- Hspa5 has ribosome binding [PMID 12065409]
Other statements:
- Hspa5 (located in cell surface) [PMID 17991893]
- Hspa5 (located in endoplasmic reticulum (part of B cell)) [PMID 7679955]
- Hspa5 (located in endoplasmic reticulum (part of Purkinje cell)) [PMID 16906134]
- Hspa5 (located in endoplasmic reticulum (part of olfactory receptor cell; part of olfactory epithelium)) [PMID 23926254]
- Hspa5 (located in endoplasmic reticulum membrane) [PMID 22589549]
- Hspa5 (located in endoplasmic reticulum) [PMID 15294975]
- Hspa5 (located in endoplasmic reticulum) [PMID 19359471]
- Hspa5 (located in endoplasmic reticulum-Golgi intermediate compartment) [PMID 21187406]
- Hspa5 (located in membrane) [PMID 23444373]
- Hspa5 (located in plasma membrane (part of liver)) [PMID 22837305]